Schematic representation modeling the induction of miR-155 after NK cell activation and its role in regulating IFNG production
miR-155 regulates IFN-γ production in natural killer cells. Rossana Trotta, et al. Blood. 2012 Apr 12;119(15):3478-3485. PMC3325038, Figure 8

Schematic representation modeling the induction of miR-155 after NK cell activation and its role in regulating IFN-γ production. miR-155 expression was induced after activation of resting NK cells via IL18 alone, via CD16 activation alone, but not via IL-12 alone; however, the combination of IL-12 with either IL-18 or CD16 activation induced miR-155 in a synergistic fashion. This synergism was dependent on the induction of the IL-18R by IL-12, whereas the synergistic induction of miR-155 noted with CD16 and IL-12 possibly results from enhanced intracellular signaling downstream of CD16 (dashed arrow). miR-155 targets the 5′ inositol phosphatase SHIP1, thereby down-modulating SHIP1 expression, which in turn promotes the prolonged activation of the PI3K pathway and subsequent enhanced production of IFN-γ.

Possible Homo sapiens genes, matched automatically to the figure's text: IL12A, IL18, IL12B, FCGR3B, FCGR3A
